Possible Homo sapiens genes, matched automatically to the figure's text: IRF6, GABPA, NFE2L2, GSK3B, MAPK1, MAPK3, MAPK11, MAPK12, MAPK13, MAPK14, MAPK8, MAPK9, MAPK10, PRKAA1, PRKAA2, PRKAB1, PRKAB2, PRKAG1, PRKAG2, PRKAG3, PDCD4

Caption: Asiatic acid (AA)-mediated Nrf2 signaling pathway protects lipopolysaccharide (LPS)/d-galactosamine (GalN)-induced fulminant hepatic failure (FHF) via inhibition of oxidative stress and inflammatory responses. (AA) can induce AMP-activated protein kinase and GSK3β activation, which contributes to upregulation of the Nrf2 signaling pathway and results in the expression of abundant antioxidant genes. Furthermore, AA not only reduces LPS/d-GalN-induced reactive oxygen species overproduction but also inhibits NF-κB and mitogen-activated protein kinase (MAPK) signaling pathway activation dependent upon induction of PDCD4 protein expression. These processes play significant roles in suppressing oxidative stress and inflammatory responses to alleviate FHF.
Paper: Asiatic Acid Exhibits Anti-inflammatory and Antioxidant Activities against Lipopolysaccharide and d-Galactosamine-Induced Fulminant Hepatic Failure. Hongming Lv, et al. Front Immunol. 2017;8:785. PMC5500632, F7
Pathway figure: Asiatic acid (AA)-mediated Nrf2 signaling pathway protects lipopolysaccharide (LPS)/d-galactosamine (GalN)-induced fulminant hepatic failure (FHF) via inhibition of oxidative stress and inflammatory responses
